Organism: Homo sapiens
Source: CORUM
Cell line: human HEK293T cells
Purification: far western blotting; western blot; flag tag
Reference: PMID 21030595

Subunits (2):
- CCAR2 (cell cycle and apoptosis regulator 2): Cell cycle and apoptosis regulator protein 2
- HDAC3 (histone deacetylase 3): Histone deacetylase 3

Complex: CCAR2-HDAC3 complex
The nuclear protein DBC1/CCAR2 interacts and specifically inhibits the deacetylase HDAC3. This interaction depends on the N terminus of DBC1 and the C terminus of HDAC3. Expression of DBC1 not only inhibited HDAC3 activity but also altered its subcellular distribution (PMID: 21030595).
Synonyms: DBC1-HDAC3 complex
Functions: histone deacetylase binding; regulation of apoptotic process; histone deacetylase inhibitor activity
